MNXR183837: mycoketide kinase

Reaction: ATP (MNXM3) + Mycoketides (MNXM744362) = ADP (MNXM40333) + Mycoketide-Phosphates (MNXM744378)
Not balanced or not checked.
EC numbers: 2.7.1.M2

The same reaction in each source database:
- ModelSEED rxn41068 (mycoketide kinase): ATP + Mycoketides = ADP + H+ + Mycoketide-Phosphates
